One subsystem of iAM_Pk459, a genome-scale metabolic model of Plasmodium knowlesi strain H: 1 reaction and 1 gene.
The model file names no subsystems; reactions are grouped by the subsystem or pathway that their identifiers have in BiGG, VMH, KEGG or MetaCyc, so a group may be only a fragment of its pathway.

- 2-Oxoglutarate + L-Tryptophan <=> L-Glutamate + Indolepyruvate in the cytosol. Tryptophan transaminase (EC 2.6.1.27), encoded by PKNH_0416400.

Subsystem: Tryptophan metabolism